Molybdopterin biosynthesis in Clostridium acetobutylicum (strain ATCC 824 / DSM 792 / JCM 1419 / IAM 19013 / LMG 5710 / NBRC 13948 / NRRL B-527 / VKM B-1787 / 2291 / W)

Class: Cofactor biosynthesis

Member: GTP 3',8-cyclase, gene moaA (CA_C1993), UniProt Q97HL8, EC 4.1.99.22
  GTP + AH2 + S-adenosyl-L-methionine = (8S)-3',8-cyclo-7,8-dihydroguanosine 5'-triphosphate + 5'-deoxyadenosine + L-methionine + A + H(+) [RHEA:49576]
  Cofactors: [4Fe-4S] cluster
  Evidence for the pathway: by sequence model
Member: Cyclic pyranopterin monophosphate synthase, gene moaC (CA_C1992), UniProt Q97HL9, EC 4.6.1.17
  (8S)-3',8-cyclo-7,8-dihydroguanosine 5'-triphosphate = cyclic pyranopterin phosphate + diphosphate [RHEA:49580]
  Function: Catalyzes the conversion of (8S)-3',8-cyclo-7,8-dihydroguanosine 5'-triphosphate to cyclic pyranopterin monophosphate (cPMP).
  Evidence for the pathway: by sequence model
